Regulon: MYB20 regulon
Species: Arabidopsis thaliana
Database: AGRIS AtRegNet
Regulator gene: AT1G66230, myb domain protein 20

Targets (3):
- 4CL1 (AT1G51680), 4-coumarate:CoA ligase 1: direct, Taylor-Teeples et al. 2014, PMID 25533953
- C4H (AT2G30490), cinnamate-4-hydroxylase: direct, Taylor-Teeples et al. 2014, PMID 25533953
- HCT (AT5G48930), hydroxycinnamoyl-CoA shikimate/quinate hydroxycinnamoyl transferase: direct, Taylor-Teeples et al. 2014, PMID 25533953
